LtbR regulon
Corynebacterium diphtheriae NCTC 13129, RegPrecise 3

Biological process: Tryptophan biosynthesis; Leucine biosynthesis
Regulator family: IclR
Regulator locus tag: DIP1126
Regulog: LtbR - Corynebacteriaceae
Regulator type: Transcription factor
Regulation mode: repressor
Size: 6 genes in 5 operons
Method: comparative genomics reconstruction; positions are relative to the first gene's start codon

Regulated operons:
Operon leuA
  Site: TGTTCCACATAGTGGGATA at -296 (score 4.6)
  leuA (DIP0266): 2-isopropylmalate synthase
Operon leuC-leuD
  Site: CATTCCATTGCGCGGGATT at -75 (score 4.5)
  leuC (DIP1127): 3-isopropylmalate dehydratase large, subunit (EC 4.2.1.33)
  leuD (DIP1128): 3-isopropylmalate dehydratase, small subunit (EC 4.2.1.33)
Operon ilvC
  Sites: CGTCTCATTTAATGAGATA at -90 (score 5.1); TATCTCAATATGTGATATA at -59 (score 4.1)
  ilvC (DIP1100): Ketol-acid reductoisomerase (EC 1.1.1.86)
Operon ltbR
  Site: AATCCCGCGCAATGGAATG at -33 (score 4.5)
  ltbR (DIP1126): Leucine and tryptophan biosynthesis transcriptional regulator LtbR, IclR family
Operon leuB
  Sites: AAGTTCACATAGTGGGAAG at -33 (score 4); GGTTCCATAATATGAAACT at -11 (score 4.7)
  leuB (DIP1105): 3-isopropylmalate dehydrogenase (EC 1.1.1.85)
